Category: Central hypothyroidism
Organism: Homo sapiens
Source: DisGeNet, disease

Members (3):
1. SLC30A10, TRHR, TSHB